# Mitogen-activated protein kinase 10 (gene MAPK10, UniProt P53779, HMDBP01533, locus 4q22.1-q23); also called MAP kinase 10, MAP kinase p49 3F12, MAPK 10, Stress-activated protein kinase JNK3, c-Jun N-terminal kinase 3

Organism: Homo sapiens
EC: 2.7.11.24
Location: Cytoplasm
General function: Involved in MAP kinase activity
Specific function: Responds to activation by environmental stress and pro- inflammatory cytokines by phosphorylating a number of transcription factors, primarily components of AP-1 such as c-Jun and ATF2 and thus regulates AP-1 transcriptional activity. Required for stress-induced neuronal apoptosis and the pathogenesis of glutamate excitotoxicity
Domains: Pkinase (PF00069)

## Associated metabolites
Magnesium; Adenosine triphosphate; ADP

## Gene Ontology
Function: map kinase activity; receptor signaling protein serine/threonine kinase activity; protein serine/threonine kinase activity; protein kinase activity; binding; catalytic activity; transferase activity; transferase activity, transferring phosphorus-containing groups; kinase activity; nucleoside binding; purine nucleoside binding; adenyl nucleotide binding; adenyl ribonucleotide binding; atp binding
Process: metabolic process; phosphorylation; protein amino acid phosphorylation; phosphate metabolic process; cellular metabolic process; phosphorus metabolic process

## References
PMID 15815621, PMID 15489334, PMID 19369195, PMID 18083107, PMID 18435604, PMID 8654373, PMID 15693750, PMID 7826642, PMID 10715136, PMID 16249883, PMID 16611996, PMID 9739089